Automatic matches of the figure's words to Homo sapiens gene names (unchecked): WIF1, CXXC4, AXIN2, WNT5B

Caption: Survival tree analysis of significant SNPs associated with NSCLC survival identified from the single SNP analysis (q<0.10) in our initial cohort. Five terminal nodes were identified, which could be classified into two groups of low and high risk.
Paper: Wnt Signaling Pathway Pharmacogenetics in Non-Small Cell Lung Cancer. David J. Stewart, et al. Pharmacogenomics J. 2014 Dec;14(6):509-522. PMC4237616, F2
Pathway figure: Survival tree analysis of significant SNPs associated with NSCLC survival identified from the single SNP analysis (q<0.10) in our initial cohort
